ASB6 (ankyrin repeat and SOCS box containing 6)
Signalling relations curated in SPIKE. Organism: Homo sapiens.

- Interacts with: RNF7 (IP) [PMID 16325183]; CUL5 (IP) [PMID 16325183]